Mathematical description of the interactions of CycE/Cdk2, Cdc25A, and P27Kip1 in a core cancer subnetwork. Model is encoded by Matthieu Maire/partially by Krishna Kumar Tiwari and submitted to BioModels by Krishna Kumar Tiwari.
Publication: Mathematical description of the interactions of CycE/Cdk2, Cdc25A, and P27Kip1 in a core cancer subnetwork | Y.N.Bayleyegn, K.S.Govinder | wileyonlinelibrary , 2/ 2020 , Volume 30 , pages: 2961-2979 , DOI: 10.1002/mma.4213 | School of Mathematics, Statistics and Computer Science, University of KwaZulu-Natal, Private Bag X54001, Durban 4000, South Africa | The Eukaryotic cell cycle is a repeated sequence of events that enables the division of a cell into two daughter cells. The cell cycle is classically divided into four phases: gap 1 (G1), synthesis (S), gap 2 (G2), and mitosis (M). In the G1 phase of the cell cycle, the cell physically grows and prepares for DNA replication. In the following, S, phase, the DNA is copied,while in the G2 phase, final preparations for cell division are made within the nucleus of the cell. In the last, M, phase, the cell divides into two daughter cells, which then begin a new cycle of division [1–4]. During the cell cycle process, there are different checkpoints that allow the cell to check for and repair DNA damage, as well as to control cell progression: the restriction (R) checkpoint between the G1 and S phases; the G2 checkpoint between the G2 and M phases; and the metaphase checkpoint between the metaphase and anaphases of the cell cycle [5]. At the R-checkpoint [6], either the cell commits to division and then progresses to the S phase or exits the cell cycle and enters the quiescent state (G0) [4]. In this study, we are particularly interested in the dynamics of the gene expression levels at the R-checkpoint. The cell-cycle process is orchestrated by the production and balance of chemical signals that activate and inhibit the cell-cycle progression genes that form a complex and highly integrated network [2]. In this network, activating and inhibitory signal molecules interact, forming positive-feedback and negative-feedback loops, which ultimately control the dynamics of the cell cycle. The two types of genes that are particularly important for regulating cell-cycle process are oncogenes (which are responsible for growth signals and promotion of cell-cycle progression) and tumor suppressor genes (TSGs) (which are responsible for inhibitory signals and retard or halt the cell cycle). If either (or both) of these genes malfunction, then cancer initiation (carcinogenesis) may occur.

Format: SBML (L2V4)

Annotations: hasProperty (1 statement); Mathematical Modelling Ontology Ordinary differential equation model; isDescribedBy (1 statement)

This describes Bayleyegn2016 - interactions of CycE/Cdk2, Cdc25A, and P27 Kip1 in a core cancer subnetwork (BioModels MODEL2003180002).